Relations of Homo sapiens ITK in PhosphoSitePlus, through Pathway Commons

ITK changes the state of GRAP2 [PMID 9233604, 9647226, 11048639, 15144186, 15570572, 16493040 and 2 more]; LCP2 [PMID 9233604, 9647226, 11048639, 16094384, 21725281, 25452106 and 2 more].
ITK controls phosphorylation of BMX [PMID 12573241]; BTK [PMID 8630736, 9188445, 9326643, 10051622, 12445832, 12573241 and 36 more]; DEF6 [PMID 22829599]; GRAP2 [PMID 15144186, 15570572, 16493040, 19690332, 33931484]; HAVCR2 [PMID 17069754, 26492563, 27757304, 31848194]; LCP2 [PMID 16094384, 21725281, 25452106, 31196981, 33931484]; PLCG1 [PMID 8657103, 9233604, 9647226, 10586033, 11048639, 11752630 and 93 more]; SIGLEC10 [PMID 11733002, 12163025, 24667141, 24927040]; TEC [PMID 12573241, 19369195].
ITK has its phosphorylation controlled by BTK [PMID 12573241, 31196981]; LCK [PMID 7524075, 7568038, 8636141, 9312162, 11250890, 12842872 and 9 more]; TEC [PMID 12573241, 31196981].
ITK has its state changed by LCK [PMID 1374684, 1381348, 1652056, 2466336, 2833705, 7524075 and 162 more].